Pathway: L-tryptophan biosynthesis
Organism: Acinetobacter baumannii (strain ATCC 17978 / DSM 105126 / CIP 53.77 / LMG 1025 / NCDC KC755 / 5377)

Class: Amino-acid biosynthesis

Sub-pathway: L-tryptophan from chorismate
Step 2 of 5: Anthranilate phosphoribosyltransferase, gene trpD (A1S_2359), UniProt A3M784, EC 2.4.2.18
  N-(5-phospho-beta-D-ribosyl)anthranilate + diphosphate = 5-phospho-alpha-D-ribose 1-diphosphate + anthranilate [RHEA:11768]
  Cofactors: Mg(2+)
  Function: Catalyzes the transfer of the phosphoribosyl group of 5-phosphorylribose-1-pyrophosphate (PRPP) to anthranilate to yield N-(5'-phosphoribosyl)-anthranilate (PRA).
  Evidence for the pathway: by sequence model
Step 4 of 5: Indole-3-glycerol phosphate synthase, gene trpC (A1S_2360), UniProt A3M785, EC 4.1.1.48
  1-(2-carboxyphenylamino)-1-deoxy-D-ribulose 5-phosphate + H(+) = (1S,2R)-1-C-(indol-3-yl)glycerol 3-phosphate + CO2 + H2O [RHEA:23476]
  Evidence for the pathway: by sequence model
Step 5 of 5: Tryptophan synthase alpha chain, gene trpA (A1S_2870), UniProt A3M8N2, EC 4.2.1.20
  (1S,2R)-1-C-(indol-3-yl)glycerol 3-phosphate + L-serine = D-glyceraldehyde 3-phosphate + L-tryptophan + H2O [RHEA:10532]
  Evidence for the pathway: by sequence model
